# ARHGAP35
Organism: Homo sapiens
Identifier: Q9NRY4
Protein name: Rho GTPase-activating protein 35

Regulation collected from pathway and interaction resources:
1. SRC (Proto-oncogene tyrosine-protein kinase Src) activates ARHGAP35 [Adhesome, Cui2007, HPRD, HPRD-phos, KEGG, KEGG-MEDICUS, Li2012, NetworKIN, PhosphoPoint, PhosphoSite, REACH, SIGNOR, Sparser, Wang, iPTMnet, phosphoELM; PMID 10592173, 7542246, 11309200, 16497976, 17016520, 19901323, 20068231, 9819392, 15592455, 17570479, 16513268, 30664792, 32540970, 18541700, 21937717, 29191928]
2. PTK6 (Protein-tyrosine kinase 6) activates ARHGAP35 [ACSN, REACH, Sparser, Wang, dbPTM, iPTMnet; PMID 18829532, 9819392, 25136583, 15592455, 17389395, 18083107, 19534553, 19690332]
3. ABL2 (Tyrosine-protein kinase ABL2) acts on ARHGAP35 [dbPTM, iPTMnet; PMID 15592455, 17389395, 18083107, 18829532, 19534553, 19690332]
4. RHOA (Transforming protein RhoA) inhibits ARHGAP35 [Adhesome, BioGRID, HINT; PMID 10592173, 15102857, 31623230, 32203420, 9535855, 9548756]
5. CSK (Tyrosine-protein kinase CSK) activates ARHGAP35 [ACSN, Adhesome, Wang; PMID 18829532, 9819392, 10592173]
6. ABL1 (Tyrosine-protein kinase ABL1) activates ARHGAP35 [SPIKE; PMID 15084284, 20841568]
7. FYN (Tyrosine-protein kinase Fyn) activates ARHGAP35 [REACH, Sparser, Wang, iPTMnet; PMID 18541700, 23144976]
8. PTPRZ1 (Receptor-type tyrosine-protein phosphatase zeta) inhibits ARHGAP35 [DEPOD, HPRD, SIGNOR; PMID 15588986, 16513268]
9. ROCK1 (Rho-associated protein kinase 1) inhibits ARHGAP35 [HPRD, PhosphoSite, SIGNOR, iPTMnet, phosphoELM; PMID 19103606, 19673492]
10. ATM (Serine-protein kinase ATM) acts on ARHGAP35 [SPIKE; PMID 17525332]
11. PTPN18 (Tyrosine-protein phosphatase non-receptor type 18) acts on ARHGAP35 [DEPOD; PMID 12554790]
12. THY1 (Thy-1 membrane glycoprotein) inhibits ARHGAP35 [Adhesome, KEGG, Wang; PMID 10592173]
13. TRIM65 (E3 ubiquitin-protein ligase TRIM65) inhibits ARHGAP35 [SIGNOR; PMID 31332286]
14. Signalling regulators without a cited paper, each inhibits ARHGAP35: ACP1, EFNA1, EPHA2, PTPN11, PTPN12 [Wang]
15. Signalling regulators without a cited paper, each activates ARHGAP35: CALML6, GNB5, NCOA1, PRKACA [KEGG]; PTK2 [KEGG, Wang]
16. Signalling regulators without a cited paper, each acts on ARHGAP35: PRKCA [PhosphoSite, iPTMnet]
17. AR (Androgen receptor) regulates transcription of ARHGAP35 [HTRIdb; PMID 20610535]
18. FOXP3 (Forkhead box protein P3) regulates transcription of ARHGAP35 [HTRIdb; PMID 20554955]
19. Phosphorylation at Tyr1087 by SRC [PhosphoSite]
20. Dephosphorylation at Tyr1105 by PTPRZ1 [SIGNOR; PMID 16513268]
21. Phosphorylation at Tyr1105 by SRC [HPRD, KEA, Li2012, PhosphoSite, REACH, SIGNOR, Sparser, phosphoELM; PMID 11309200, 16497976, 17016520, 19901323, 20068231, 9819392, 15592455, 17570479, 18541700, 21937717, 29191928]; ABL2 [REACH, Sparser, dbPTM; PMID 25136583, 15592455, 17389395, 18083107, 18829532, 19534553, 19690332]; PTK6 [REACH, Sparser, dbPTM; PMID 25136583, 15592455, 17389395, 18083107, 18829532, 19534553, 19690332]; PTPRZ1 [SIGNOR; PMID 16513268]
22. Phosphorylation at Ser1106 by SRC [KEA; PMID 11309200, 9819392]
23. Phosphorylation at Ser1150 by ROCK1 [HPRD, PhosphoSite, SIGNOR, phosphoELM; PMID 19103606]
24. Phosphorylation at Thr1173 by ROCK1 [HPRD, PhosphoSite, phosphoELM]
25. Phosphorylation at Ser1174 by ROCK1 [PhosphoSite]
26. Phosphorylation at Ser1221 by PRKCA [PhosphoSite]
27. Phosphorylation at Thr1226 by ROCK1 [PhosphoSite, SIGNOR; PMID 19103606]; PRKCA [PhosphoSite]
28. Phosphorylation at Ser1236 by ROCK1 [PhosphoSite, SIGNOR; PMID 19103606]; PRKCA [PhosphoSite]

Intercellular roles and location: intracellular, plasma membrane